Reaction: N-Acetylaspartylglutamate + H2O <=> N-Acetyl-L-aspartate + L-Glutamate
KEGG reaction R10687

Equation
N-Acetylaspartylglutamate + H2O <=> N-Acetyl-L-aspartate + L-Glutamate

Compounds
* H2O (C00001, H2O)
* L-Glutamate (C00025, C5H9NO4)
* N-Acetyl-L-aspartate (C01042, C6H9NO5)
* N-Acetylaspartylglutamate (C12270, C11H16N2O8)

Substrate-product pairs
* L-Glutamate / N-Acetylaspartylglutamate (RC00064)
* N-Acetyl-L-aspartate / N-Acetylaspartylglutamate (RC00141)

Pathways
* Alanine, aspartate and glutamate metabolism (map00250)
* Metabolic pathways (map01100)

Enzymes
* 3.4.19.9 folate gamma-glutamyl hydrolase (EC 3.4.17.21)

Orthologs
* glutamate carboxypeptidase II (folate hydrolase 1) (FOLH1, GCPII, K14592): human FOLH1

Comment
* Glutamate carboxypeptidase II

Cross-references
* RHEA: 68359
